Organism: Mus musculus

Ligands in cell-cell communication lists:
1. Adcyap1 (Pituitary adenylate cyclase-activating polypeptide): listed by NicheNet v1; predicted
2. Adm (Pro-adrenomedullin): listed by NicheNet v1; predicted
3. Adm2 (Protein ADM2): listed by NicheNet v1; predicted
4. Avp (Vasopressin-neurophysin 2-copeptin): listed by NicheNet v1; predicted
5. Calca (Calcitonin gene-related peptide 1): listed by NicheNet v1; predicted
6. Calcb (Calcitonin gene-related peptide 2): listed by NicheNet v1; predicted
7. Cga (Glycoprotein hormones alpha chain): listed by NicheNet v1; predicted
8. Crh (Corticotropin-releasing hormone): listed by NicheNet v1; predicted
9. Fshb (Follitropin subunit beta): listed by NicheNet v1; predicted
10. Gcg (Pro-glucagon): listed by NicheNet v1; predicted
11. Ghrh (Somatoliberin): listed by NicheNet v1; predicted
12. Gip (Gastric inhibitory polypeptide): listed by NicheNet v1; predicted
13. Iapp (Islet amyloid polypeptide): listed by NicheNet v1; predicted
14. Insl3 (Insulin-like 3): listed by NicheNet v1; predicted
15. Lhb (Lutropin subunit beta): listed by NicheNet v1; predicted
16. Pomc (Pro-opiomelanocortin): listed by NicheNet v1; predicted
17. Pth (Parathyroid hormone): listed by NicheNet v1; predicted
18. Pthlh (Parathyroid hormone-related protein): listed by NicheNet v1; predicted
19. Rln1 (Prorelaxin 1): listed by NicheNet v1; predicted
20. Rln3 (Relaxin-3): listed by NicheNet v1; predicted
21. Sct (Secretin): listed by NicheNet v1; predicted
22. Tshb (Thyrotropin subunit beta): listed by NicheNet v1; predicted
23. Vip (VIP peptides): listed by NicheNet v1; predicted

Receptor: Gpr176
Protein name: G protein-coupled receptor 176